Kinetic measurements of one enzymatic reaction
Lactobacillus leichmannii: ribonucleoside-triphosphate reductase (EC 1.17.4.2), rtpR (Q59490). Source: Cobamides and ribonucleotide reduction. I. Cobamide stimulation of ribonucleotide reduction in extracts of lactobacillus leichmannii (PMID 14299643).
  - forward direction; cofactor Coenzyme B12, Mg2+, ATP; rate law Michaelis-Menten; pH 7, 37 °C; concentration(Dihydrolipoate) 0.003 M, concentration(Mg2+) 0.02 M, Km(Coenzyme B12) 8.6e-07 M, concentration(CMP) 0.0025 M, concentration(Coenzyme B12) 0 to 2e-06 M, concentration(ATP) 0.008 M, concentration(unknown compound) 3.36 mg/ml

Reaction: CMP + Dihydrolipoate <-> H2O + dCMP + Lipoate (SABIO-RK)